# Lrrc4
Organism: Mus musculus
Protein name: Leucine-rich repeat-containing protein 4

Receptors in cell-cell communication lists:
- Ntng2 (Netrin-G2): listed by Baccin 2020, CellChatDB v2, ConnectomeDB2025, NicheNet v1, OmniPath ligrecextra; NGL signalling; cell-cell contact; KEGG: mmu04514; membrane ligand; curators' verdict: correct; PMID 17973922, 21946559
- Ntng1 (Netrin-G1): listed by NicheNet v1; predicted